4,6-pyruvyl-beta-D-galactosyl-(1->4)-beta-D-glucoronosyl-(1->3)-beta-D-galactosyl-(1->4)-beta-L-fucosyl-(1->4)-3-O-acetyl-alpha-L-fucosyl-(1->3)-beta-D-glucosyl-diphosphoundecaprenol (cpd31712) in ModelSEED biochemistry

formula C96H150O39P2, charge -4, mass 1990.165; SMILES C/C=C(/C)CC/C=C(/C)CC/C=C(/C)CC/C=C(/C)CC/C=C(/C)CC/C=C(/C)CC/C=C(/C)CC/C=C(/C)CC/C=C(\C)CC/C=C(\C)CC/C=C(\C)COP(=O)([O-])OP(=O)([O-])O[C@H]1O[C@@H](CO)[C@H](O)[C@@H](O[C@H]2O[C@H](C)[C@H](O[C@H]3O[C@@H](C)[C@@H](O[C@H]4O[C@@H](CO)[C@@H](O)[C@@H](O[C@H]5O[C@@H](C(=O)[O-])[C@H](O[C@@H]6O[C@@H]7CO[C@@](C)(C(=O)[O-])O[C@@H]7[C@H](O)[C@H]6O)[C@@H](O)[C@@H]5O)[C@@H]4O)[C@@H](O)[C@@H]3O)[C@H](OC(C)=O)[C@H]2O)[C@@H]1O; InChIKey SXHPWYMWCDJBMK-OVVBZIDGSA-J

Synonyms: M-antigen monomer undecaprenyl diphosphate; UndPP-linked colanic acid; lipid-linked colanic acid monomer

MetaCyc CPD0-2640

Formed in:
- 4,6-pyruvyl-beta-D-galactosyl-(1->4)-beta-D-glucoronosyl-(1->3)-beta-D-galactosyl-(1->4)-beta-L-fucosyl-(1->4)-3-O-acetyl-alpha-L-fucosyl-(1->3)-beta-D-glucosyl-diphosphoundecaprenol [inside] <=> 4,6-pyruvyl-beta-D-galactosyl-(1->4)-beta-D-glucoronosyl-(1->3)-beta-D-galactosyl-(1->4)-beta-L-fucosyl-(1->4)-3-O-acetyl-alpha-L-fucosyl-(1->3)-beta-D-glucosyl-diphosphoundecaprenol [outside] (rxn46488)